13-hydroperoxy-9,11-octadecadienoic acid
Homo sapiens, Comparative Toxicogenomics Database, MeSH C038649

13-hydroperoxy-9,11-octadecadienoic acid results in increased expression of protein:
- CAT (PMID 10946007)

13-hydroperoxy-9,11-octadecadienoic acid results in increased expression of mRNA:
- CAV1 (PMID 27257344)

Effects on cell and tissue processes:
- [[Vehicle Emissions results in increased abundance of Air Pollutants] which affects cellular metabolic process] which affects the abundance of 13-hydroperoxy-9,11-octadecadienoic acid, in Lung (PMID 37141245)
